SCAP (Homo sapiens): relations recorded in Comparative Toxicogenomics Database
Pathway Commons computed the links between genes from records about chemicals. Many just mean that two genes share a chemical or a treatment in the cited papers.

SCAP has its expression controlled by MIR590 [PMID 33677747]; TP53 [PMID 26512780].
SCAP is affected by 17beta-hydroxy-5alpha-androstan-3-one [PMID 29581250]; 2,3,7,8-tetrachlorodibenzodioxine [PMID 19465110, 19684285, 23238561, 26290441, 32109520, 33387578]; 4,4'-sulfonyldiphenol [PMID 31601247]; Arsenic [PMID 25304211]; FR900359 [PMID 37730182]; acrylamide [PMID 32763439]; benzo[a]pyrene [PMID 27901495]; bisphenol A [PMID 29275510]; caffeine [PMID 35688186]; copper(II) sulfate [PMID 19549813]; crocidolite asbestos [PMID 17331233]; doxorubicin [PMID 29803840]; hydralazine [PMID 17183730]; lipopolysaccharide [PMID 33677747]; menadione [PMID 20044591]; ozone [PMID 35430440]; sodium arsenite [PMID 28589171]; valproic acid [PMID 17183730, 23179753].